Automatic matches of the figure's words to Homo sapiens gene names (unchecked): CAT, SOD1, GSTP1, AKR1A1, AOX1, JUN, PXN, ATF4, CP, PROX1, FTL, CBR1, DNAJC3, HSPB8, GSTK1, CCT7

Caption: Ingenuity pathway analysis shows 17 genes from the 180 genes associated with the NF-E2-related factor-2 (NRF-2)-mediated oxidative stress response pathway. A network of genes are associated with the transcription factors JUN and activating transcription factor 4 (ATF4). The network has been overlaid with the links between palmitic and oleic acid [the major nonesterified fatty acids (NEFAs) produced as a result of negative energy balance (NEB)] and superoxidase dismutase (SOD1) and ATF4. The network is displayed graphically as nodes (gene/gene products) and edges (the biological relationship between nodes). The node color intensity indicates the expression of genes: red upregulated, green downregulated in severe negative energy balance (SNEB) vs. mild negative energy balance (MNEB) spleen. The fold value is indicated under each node. The shapes of nodes indicate the functional class of the gene product and the lines indicate the type of interaction (Supplementary Fig. S2).
Paper: Pleiotropic effects of negative energy balance in the postpartum dairy cow on splenic gene expression: repercussions for innate and adaptive immunity . D. G. Morris, et al. Physiol Genomics. 2009 Sep;39(1):28-37. PMC2747343, F1
Pathway figure: Ingenuity pathway analysis shows 17 genes from the 180 genes associated with the NF-E2-related factor-2 (NRF-2)-mediated oxidative stress response pathway
